MNXR115966: homoserine dehydrogenase

Reaction: NAD(P) (MNXM137) + L-homoserine (MNXM353) = NAD(P)H (MNXM162231) + L-aspartate 4-semialdehyde (MNXM361)
Not balanced or not checked.
EC numbers: 1.1.1.3 (homoserine dehydrogenase)

The same reaction in each source database:
- MetaCyc HOMOSERDEHYDROG-RXN: L-homoserine + NAD(P)+ <= L-aspartate 4-semialdehyde + NAD(P)H + H+
- ModelSEED rxn19904 (homoserine dehydrogenase; HOMOSERDEHYDROG-RXN.c; HSD; HSDH; Homoserine dehydrogenase; L-homoserine:NAD(P)+ oxidoreductase): L-Homoserine + NAD-P-OR-NOP = H+ + L-Aspartate4-semialdehyde + NADH-P-OR-NOP
- ModelSEED rxn27931 (Homoserine dehydrogenase; HOMOSERDEHYDROG-RXN.d; HSD; HSDH; L-homoserine:NAD(P)+ oxidoreductase; homoserine dehydrogenase): L-Homoserine + NAD-P-OR-NOP = H+ + L-Aspartate4-semialdehyde + NADH-P-OR-NOP
